A glycan

## Properties
* Mass: 1098
* Composition: (Gal)2 (GalNAc)1 (GlcNAc)2 (LFuc)1

The glycan described above: (Gal)2 (GalNAc)1 (GlcNAc)2 (LFuc)1
KEGG glycan G01958

## Cross-references
* CCSD
* GlyTouCan: G76481US
* JCGGDB: JCGG-STR009094
